T cell PPI Network mapped to TCR, with main JAK-STAT and MAPK signaling pathways
Identification of core T cell network based on immunome interactome. Gabriel N Teku, et al. BMC Syst Biol. 2014;8:17-17. PMC3937033, F8

T cell PPI Network mapped to TCR, with main JAK-STAT and MAPK signaling pathways. The figure shows the TCR and the main JAK-STAT and MAPK signaling networks that are connected to the TCR-dependent T cell response. The pathway information is adapted from the KEGG Pathways resource. The TPPIN proteins are represented by red-colored boxes with protein names in white text. The signaling network demonstrates the effectiveness of the filtering approach as many of the central proteins in T cell response are left intact after filtering.

Candidate Homo sapiens genes, from OCR of the figure and alias matching: ICOS, EGFR, CD247, TRB, LCK, FYN, LAT, RHOA, MPI, RELA, REL, SRF
Candidate Mus musculus genes, from OCR of the figure and alias matching: Icos, Egfr, Cd247, Lck, Fyn, Lat, Rhoa, ras, Mpi, Rela, Rel, cy, Bel, Srf
